A KEGG ortholog group

Diseases:
* Myopia (H02041)

Functional classification:
* KEGG Orthology (KO) > Not Included in Pathway or Brite > Unclassified: metabolism > Enzymes with EC numbers

This ortholog is lysyl oxidase-like protein 2/3/4.
KEGG ortholog K00280
Symbol: LOXL2_3_4
EC: 1.4.3.-

Genes in model organisms:
* Homo sapiens (human): LOXL2, LOXL4, LOXL3
* Mus musculus (house mouse): Gm21451, Loxl3, Loxl4, Loxl2
* Drosophila melanogaster (fruit fly): Loxl2
* Rattus norvegicus (rat): Loxl2, Loxl4, Loxl3
* Danio rerio (zebrafish): loxl4, loxl3b, loxl2a, loxl3a, loxl2b

References:
* Kim YM et al. The human lysyl oxidase-like 2 protein functions as an amine oxidase toward collagen and elastin. Mol Biol Rep 38:145-9 (2011) PMID:20306300 [EC:1.4.3.13]
